Pathway figure: Alteration and role of glycoconjugates in Alzheimer’s disease
Paper: The alteration and role of glycoconjugates in Alzheimer’s disease. Yue Kang, et al. Front Aging Neurosci. 2024;16:1398641. PMC11212478, F5
Automatic matches of the figure's words to Homo sapiens gene names (unchecked): AZU1, HDLBP, SLBP, STAM2, HEBP1, OGT, EOGT, POMGNT1, POMGNT2, OGA, APP, SLC5A1

Caption: The roles of O-GlcNAcylation modification in AD. (A) O-GlcNAcylation utilizes UDP-GlcNAc as donors produced by the HBP pathway; OGA and OGT regulated the O-GlcNAc level, while kinase and phosphatase modulated the protein phosphorylation level; elevated O-GlcNAc level is conducive to ameliorating AD symptoms. (B) Increased O-GlcNAcylation activated the non-amyloidogenic pathway and facilitated endocytosis evasion of APP, thereby reducing Aβ generation.
